Possible Homo sapiens genes, matched automatically to the figure's text: MGMT, ATR, ATM, SIAH1, HIPK2, FAS, BAX

Caption: Cell death pathways triggered by the temozolomide-induced DNA lesion O6-methylguanine. Although TMZ, like other SN1 alkylators, induces more than a dozen DNA adducts, O6MeG is the key cytotoxic lesion and MGMT the primary node of drug resistance (reviewed in Reference []). The damage is converted into DSBs and, in p53 mutated cells, stimulates mitochondrial apoptosis, a hallmark of which is Bcl-2 decline []. In p53 wild-type cells, apoptosis is additionally driven by death receptor triggered caspase-8 activation, which requires upregulation of the Fas receptor controlled by p53 [], and the Fas ligand, which is under control of AP-1. Additionally, the AP-1 dependent BIM/BAX apoptosis pathway [], as well as the SIAH1/HIPK2-p53Ser46 pathway become activated [] thus contributing to cell death executed by apoptosis. The model is based on experiments with TMZ doses of ≤50 µM, which were used for glioblastoma cell treatment in the cited works.
Paper: Temozolomide in Glioblastoma Therapy: Role of Apoptosis, Senescence and Autophagy. Comment on Strobel et al., Temozolomide and Other Alkylating Agents in Glioblastoma Therapy. Biomedicines 2019, 7, 69. Bernd Kaina. Biomedicines. 2019 Dec;7(4):90. PMC6966492, Figure 1
Pathway figure: Cell death pathways triggered by the temozolomide-induced DNA lesion O6-methylguanine
